1-hexadecanoyl-2-(9Z,12Z-octadecadienoyl)-sn-glycero-3-phosphoethanolamine + 1-hexadecanoyl-sn-glycero-3-phosphocholine = 1-hexadecanoyl-2-(9Z,12Z-octadecadienoyl)-sn-glycero-3-phosphocholine + 1-hexadecanoyl-sn-glycero-3-phosphoethanolamine
Rhea reaction RHEA:43820

Left side:
- 1-hexadecanoyl-2-(9Z,12Z-octadecadienoyl)-sn-glycero-3-phosphoethanolamine [1-hexadecanoyl-2-(9Z,12Z-octadecadienoyl)-sn-glycero-3-phosphoethanolamine zwitterion]: CHEBI:73008; formula C39H74NO8P, charge 0; SMILES CCCCC/C=C\C/C=C\CCCCCCCC(=O)O[C@H](COC(=O)CCCCCCCCCCCCCCC)COP(=O)([O-])OCC[NH3+]
- 1-hexadecanoyl-sn-glycero-3-phosphocholine: CHEBI:72998; formula C24H50NO7P, charge 0; SMILES CCCCCCCCCCCCCCCC(=O)OC[C@@H](O)COP(=O)([O-])OCC[N+](C)(C)C
Right side:
- 1-hexadecanoyl-2-(9Z,12Z-octadecadienoyl)-sn-glycero-3-phosphocholine: CHEBI:73002; formula C42H80NO8P, charge 0; SMILES CCCCC/C=C\C/C=C\CCCCCCCC(=O)O[C@H](COC(=O)CCCCCCCCCCCCCCC)COP(=O)([O-])OCC[N+](C)(C)C
- 1-hexadecanoyl-sn-glycero-3-phosphoethanolamine [1-hexadecanoyl-sn-glycero-3-phosphoethanolamine zwitterion]: CHEBI:73004; formula C21H44NO7P, charge 0; SMILES CCCCCCCCCCCCCCCC(=O)OC[C@@H](O)COP(=O)([O-])OCC[NH3+]
Reaction SMILES (left to right): [H][C@@](COC(=O)CCCCCCCCCCCCCCC)(COP(=O)([O-])OCC[NH3+])OC(=O)CCCCCCC/C=C\C/C=C\CCCCC.CCCCCCCCCCCCCCCC(=O)OC[C@@H](O)COP(=O)([O-])OCC[N+](C)(C)C>>CCCCC/C=C\C/C=C\CCCCCCCC(=O)O[C@H](COC(=O)CCCCCCCCCCCCCCC)COP(=O)([O-])OCC[N+](C)(C)C.CCCCCCCCCCCCCCCC(=O)OC[C@@H](O)COP(=O)([O-])OCC[NH3+]
Status: approved, chemically balanced.
Specific form of: a 1-acyl-sn-glycero-3-phosphocholine + a 1,2-diacyl-sn-glycero-3-phosphoethanolamine = a 1-acyl-sn-glycero-3-phosphoethanolamine + a 1,2-diacyl-sn-glycero-3-phosphocholine (RHEA:67668)

Enzymes curated in Swiss-Prot (1 proteins, 1 organisms):
- Drosophila melanogaster (Fruit fly): Taz, Tafazzin (Q9V6G5; physiological direction left-to-right and right-to-left; experimental; PMID:17082194, PMID:19416660)

Literature: PMID:19416660, PMID:17082194
